Text mining of the figure suggests these Homo sapiens genes: NF1, KIT, CSF1, CTNNB1

Caption: Plexiform neurofibromas (PNFs) develop from NF1+/− Schwann cells (SC) with a second hit resulting in NF1 biallelic inactivation (NF1−/−). These tumors comprise a mixture of SCs, mast cells, macrophages and fibroblasts intrinsic to the peripheral nerve. The growth of PNFs depends on the complex interplay between these cell types. KIT ligand is secreted by NF1−/− SCs and acts as a chemo-attractant for NF1+/− mast cells. In turn, NF1+/− mast cells produce TGFβ, stimulating NF1+/− fibroblasts to increase collagen production and other extracellular matrix (ECM) proteins. NF1+/− mast cells also produce heparin, vascular endothelial growth factor (VEGF) and matrix metalloproteinases (MMPs) promoting tumor vascularization and tumor invasiveness. NF1−/− SCs secrete colony-stimulating factor (CSF1) thereby recruiting macrophages, aiding tumor progression. Small molecule inhibitors in NF1 clinical trials are shown in red. Recent reports have highlighted the importance of inflammation, increased signaling through the WNT/β-catenin pathway and misregulated miRNAs in PNFs, all of which may represent potential therapeutic targets.
Paper: Emerging therapeutic targets for neurofibromatosis type 1 (NF1). James A. Walker, et al. Expert Opin Ther Targets. ;22(5):419-437. PMC7017752, F3
Pathway figure: Emerging therapeutic targets for neurofibromatosis type 1 (NF1)
